Peroxisome proliferator-activated receptor alpha activation leading to early life stage mortality via reduced vascular endothelial growth factor
Adverse outcome pathway 614, AOP-Wiki. Short name: PPARα activation leading to ELS mortality via reduced VEGF

Abstract:
This Adverse Outcome Pathway (AOP) describes the mechanistic sequence through which activation of peroxisome proliferator-activated receptor alpha (PPARα) disrupts vascular endothelial growth factor (VEGF) signaling and angiogenesis, ultimately resulting in hemopericardium and increased early life stage mortality in fish. The molecular initiating event (MIE) is PPARα activation, which downregulates VEGF expression, reduces angiogenic sprouting, compromises vascular development, and leads to cardiac failure and death. The AOP integrates molecular regulatory pathways controlling lipid metabolism and vascular growth with developmental toxicity endpoints, providing a mechanistically coherent foundation for assessing cardiovascular and embryotoxic effects of peroxisome proliferators, particularly per- and polyfluoroalkyl substances (PFAS). The AOP supports applications in chemical screening, hazard prioritization, and development of non-animal testing strategies under next-generation risk assessment (NGRA) frameworks.

Events in order:
1. Molecular initiating event: Activation, PPARα [molecular level]
2. Key event: reduced production, VEGF [cellular level]
3. Key event: Reduction, Angiogenesis [molecular level]
4. Key event: Increase, Hemopericardium [organ level]
5. Adverse outcome: Increase, Early Life Stage Mortality [individual level]

Causal links:
- Activation, PPARα -> reduced production, VEGF (adjacent)
- reduced production, VEGF -> Reduction, Angiogenesis (adjacent)
- Reduction, Angiogenesis -> Increase, Hemopericardium (adjacent)
- Increase, Hemopericardium -> Increase, Early Life Stage Mortality (adjacent)

Taxa (evidence): zebrafish
Life stages: Embryo, Juvenile
Sex: Unspecific

Background:
This AOP was developed to elucidate a vascular-specific mechanistic route connecting PPARα activation to developmental toxicity. Activation of PPARα, a key transcription factor in lipid metabolism, modulates numerous downstream targets, including suppression of hypoxia-inducible factor 1-alpha (HIF1α) and VEGF expression, both critical regulators of angiogenesis. Impairment of VEGF signaling and reduced vascular branching are frequently observed in zebrafish embryos exposed to PPARα agonists and PFAS. The resulting loss of vascular integrity contributes to hemopericardium and early developmental mortality. This AOP complements existing PPARα- and mitochondrial-centered AOPs by defining a distinct, angiogenesis-focused mechanistic branch.

Development strategy:
-
Objective: Identify and evaluate mechanistic evidence linking PPARα activation to impaired angiogenesis and embryonic lethality.
-
Data sources: Literature screening in PubMed, AOP-Wiki, OECD AOP-KB, and Web of Science (2010–2025).
-
Key search terms: PPARα activation, VEGF suppression, angiogenesis, vascular development, hemopericardium, zebrafish embryo, PFAS, fibrates.
-
Selection criteria: Experimental studies demonstrating sequential causal relationships, dose–response concordance, or temporal consistency between events.
-
Evaluation: Weight-of-evidence assessment based on OECD (2018) AOP guidance principles—biological plausibility, essentiality, and empirical support.

Evidence for chemical initiation (Activation, PPARα):
Fibrates are ligands of PPARα (Staels et al. 1998).
Phthalates
MHEP (CAS 4376-20-9) directly binds in vitro to PPARα (Lapinskas et al. 2005) and activates this receptor in transactivation assays PPARα (Lapinskas et al. 2005), (Maloney and Waxman 1999), (Hurst and Waxman 2003), (Bility et al. 2004), (Lampen, Zimnik, and Nau 2003), (Venkata et al. 2006) ]. DEHP (CAS 117-81-7) has not been found to bind and activate PPARα (Lapinskas et al. 2005), (Maloney and Waxman 1999). However, the recent studies shown activation of PPARα (ToxCastTM Data).
Notably, PPARα are responsive to DEHP in vitro as they are translocated to the nucleus (in primary Sertoli cells) (Dufour et al. 2003), (Bhattacharya et al. 2005). Expression of PPARα [mRNA and protein] has been reported to be also modulated by phthtalates: (to be up-regulated in vivo upon DEHP treatment (Xu et al. 2010) and down-regulated by Diisobutyl phthalate (DiBP) (Boberg et al. 2008)).
Perfluorooctanoic Acid (PFOA) is known to activate PPARα (Vanden Heuvel et al. 2006).
Organotin
Tributyltin (TBT) activates all three heterodimers of PPAR with RXR, primarily through its interaction with RXR (le Maire et al. 2009)

Regulatory relevance (Increase, Early Life Stage Mortality):
Poor early life stage survival is an endpoint of major relevance to environmental regulators, as it is likely to lead to population decline. Early-life stage, acute and chronic test guidelines have been established by the Organisation for Economic Co-operation and Development (OECD), U.S. Environmental Protection Agency (EPA) and Environment and Climate Change Canada (ECCC), and are currently used in risk assessments to set limits for safe exposures. Aquatic test guidlines are most prevalent and include OECD210, OECD229, EPA850.1400 and ECCC EPS 1/RM/28 for fish and OECD241 for frogs.

Overall assessment:
The AOP is supported by strong biological plausibility and moderate empirical evidence. Upstream events (PPARα activation and VEGF suppression) are mechanistically well established. Evidence for downstream outcomes (impaired angiogenesis, hemopericardium, mortality) is consistent across fish species and multiple PPARα agonists. Quantitative understanding of the intermediate key event relationships (KERs) is moderate but growing, with transcriptomic and imaging data supporting causal linkages. The overall confidence level is moderate-to-high, making this AOP suitable for chemical screening, read-across, and mechanistic risk assessment applications.

Domain of applicability:
Aspect | Applicability
Taxa | Teleost fish (e.g., Danio rerio, Oryzias latipes); mechanism likely conserved among vertebrates.
Life stage | Embryonic and early larval stages.
Sex | Non-sex-specific (pre-differentiation).
Biological systems | Hepatic (PPARα activation), vascular endothelium (VEGF signaling), and cardiovascular system (angiogenesis and cardiac integrity).

Essentiality of the key events:
Key Event | Essentiality Evidence | Type of Evidence
Event 227: PPARα activation (MIE) | Knockdown of ppara in zebrafish prevents VEGF suppression and vascular abnormalities following PPARα agonist exposure. | Direct
Event 948: VEGF production (Decrease) | VEGF mRNA and protein levels are reduced by PPARα agonists; VEGF mRNA rescue restores angiogenesis. | Direct
Event 28: Angiogenesis (Decrease) | Anti-angiogenic phenotypes (reduced intersegmental vessels, impaired sprouting) observed following VEGF suppression. | Direct
Event 2383: Hemopericardium (Increase) | Occurs secondary to vascular malformation and cardiac congestion; attenuated by VEGF rescue. | Indirect
Event 947: Early life stage mortality (Increase) | Final apical outcome following cumulative vascular collapse. | Outcome

Weight of evidence:
Biological Plausibility
High. PPARα activation interferes with the HIF1α–VEGF signaling axis, reducing vascular endothelial proliferation and vessel formation. Reduced VEGF signaling has well-documented consequences for angiogenesis and vascular integrity, which align mechanistically with observed cardiac and mortality endpoints in developing fish embryos.
Empirical Support
Moderate to high.
-
Zebrafish and medaka exposed to PPARα agonists (e.g., clofibrate, PFOA, HFPO-DA) show consistent suppression of vegfa transcripts.
-
Inhibition of VEGF signaling recapitulates vascular and cardiac phenotypes identical to those caused by PPARα activation.
-
Temporal concordance is observed: VEGF downregulation → reduced vessel branching → hemopericardium → mortality.
-
Dose–response relationships are evident between PPARα activation markers, VEGF suppression, and observed apical outcomes.
Quantitative Understanding
Moderate. Transcriptomic dose–response data demonstrate ≥40% reduction in vegfa expression correlates with reduced intersegmental vessel count and >50% mortality at high exposure levels. Quantitative models for VEGF-to-angiogenesis linkage are emerging but not yet standardized across taxa.

Known modulating factors:
Modulating Factor (MF) | Influence or Outcome | KER(s) Involved
Oxygen availability | Hypoxia upregulates HIF1α–VEGF signaling, counteracting PPARα-mediated VEGF suppression. | PPARα activation → VEGF decrease
Nutritional status | Lipid levels influence PPARα activation strength and downstream vascular effects. | PPARα activation → VEGF decrease
Antioxidant capacity | Reduces oxidative stress–mediated modulation of VEGF signaling. | VEGF decrease → angiogenesis decrease
Chemical lipophilicity | Determines bioaccumulation and PPARα binding potency. | MIE and downstream effects
Developmental stage | Early embryos are more sensitive due to rapid angiogenic processes. | VEGF → angiogenesis → hemopericardium

Quantitative considerations:
-
Threshold effects: VEGF mRNA reduction >30–40% predicts loss of angiogenic sprouting.
-
Temporal sequence: VEGF suppression within 24–36 h post-exposure precedes angiogenic defects and hemopericardium by 12–24 h.
-
Model potential: Dose–response and time-series data from zebrafish enable semi-quantitative modeling for VEGF–angiogenesis relationships.

Potential applications:
-
Regulatory screening: Supports the prioritization of chemicals with PPARα agonist activity for developmental vascular toxicity.
-
Read-across: Enables grouping of PFAS, fibrates, and related lipid modulators based on shared mechanistic profiles.
-
NAM integration: Aligns with transcriptomic biomarkers (PPARα target genes, vegfa repression) for use in in vitro assays.
-
Test guideline refinement: May inform OECD Fish Embryo Test (TG 236) adaptations to include vascular endpoints.
-
Risk assessment: Provides mechanistic rationale for linking molecular bioactivity data to early life stage lethality outcomes.